Kinetic measurements of one enzymatic reaction
Arabidopsis thaliana: 5-formyltetrahydrofolate cyclo-ligase (EC 6.3.3.2), 5FCL (Q8L539). Source: Cloning and characterization of mitochondrial 5-formyltetrahydrofolate cycloligase from higher plants (PMID 12207015).
  - forward direction; rate law Michaelis-Menten; recombinant; pH 6, 23 °C; concentration(ATP) 0.0005 M, Km((6S)-5-Formyltetrahydrofolyl-glutamate) 1.73e-05 ± 7e-07 M, Vmax 0.00021 ± 5e-06 mol s^-1 g^-1

Reaction: ATP + (6S)-5-Formyltetrahydrofolyl-glutamate <-> ADP + Phosphate + 5,10-Methenyltetrahydrofolyl-glutamate (SABIO-RK)